RHEA:55416: isoflavone 7-O-glucosyltransferase

Enzyme classification: EC 2.4.1.170, isoflavone 7-O-glucosyltransferase
Equation: biochanin A + UDP-alpha-D-glucose = biochanin A 7-O-beta-D-glucoside + UDP + H(+)
Left side:
- biochanin A [biochanin A(1−)]: CHEBI:58194; formula C16H11O5, charge -1; SMILES COc1ccc(-c2coc3cc([O-])cc(O)c3c2=O)cc1
- UDP-alpha-D-glucose [UDP-α-D-glucose(2−)]: CHEBI:58885; formula C15H22N2O17P2, charge -2; SMILES O=c1ccn([C@@H]2O[C@H](COP(=O)([O-])OP(=O)([O-])O[C@H]3O[C@H](CO)[C@@H](O)[C@H](O)[C@H]3O)[C@@H](O)[C@H]2O)c(=O)[nH]1
Right side:
- biochanin A 7-O-beta-D-glucoside [biochanin A 7-O-β-D-glucoside(1−)]: CHEBI:77804; formula C22H21O10, charge -1; SMILES COc1ccc(-c2coc3cc(O[C@@H]4O[C@H](CO)[C@@H](O)[C@H](O)[C@H]4O)cc([O-])c3c2=O)cc1
- UDP [UDP(3−)]: CHEBI:58223; formula C9H11N2O12P2, charge -3; SMILES O=c1ccn([C@@H]2O[C@H](COP(=O)([O-])OP(=O)([O-])[O-])[C@@H](O)[C@H]2O)c(=O)[nH]1
- H(+) [hydron]: CHEBI:15378; formula H, charge 1; SMILES [H+]
Reaction SMILES (left to right): COC1=CC=C(C2=COC3=C(C2=O)C(O)=CC([O-])=C3)C=C1.O=C1C=CN([C@@H]2O[C@H](COP(=O)([O-])OP(=O)([O-])O[C@H]3O[C@H](CO)[C@@H](O)[C@H](O)[C@H]3O)[C@@H](O)[C@H]2O)C(=O)N1>>COC1=CC=C(/C2=C/OC3=CC(O[C@@H]4O[C@H](CO)[C@@H](O)[C@H](O)[C@H]4O)=CC([O-])=C3C2=O)C=C1.O=C1C=CN([C@@H]2O[C@H](COP(=O)([O-])OP(=O)([O-])[O-])[C@@H](O)[C@H]2O)C(=O)N1.[H+]
Status: approved, chemically balanced.
Gene Ontology function: GO:0050004 isoflavone 7-O-glucosyltransferase activity
Cross-references: MetaCyc RXN-4702; KEGG R06795
Specific form of: a 7-hydroxyisoflavone + UDP-alpha-D-glucose = a 7-hydroxyisoflavone 7-O-beta-D-glucoside + UDP + H(+) (RHEA:56344)

Enzymes curated in Swiss-Prot (2 proteins, 2 organisms):
- Homo sapiens (Human): UGT3A2, UDP-glycosyltransferase 3A2 (Q3SY77; experimental; PMID:21088224)
- Mus musculus (Mouse): Ugt3a2, UDP-glycosyltransferase 3A2 (Q8JZZ0; by similarity)

Literature: PMID:6458246
